A human disease entry

Genes:
UMPS (uridine monophosphate synthetase)

Pathways:
Pyrimidine metabolism (hsa00240)

Drugs:
Uridine triacetate

Name of this disease: Orotic aciduria
KEGG disease H00198
Category: Inherited metabolic disorder

Orotic aciduria is characterized by megaloblastic anemia that is unresponsive to vitamin B12 and folic acid.

Classification:
Human diseases in ICD-11 classification > 03 Diseases of the blood or blood-forming organs > Anaemias or other erythrocyte disorders > Nutritional or metabolic anaemias > 3A03  Other nutritional or metabolic anaemias

Cross-references:
ICD-11: 3A03.0
MeSH: C537136 C562589
OMIM: 258900

References:
Nyhan WL. Disorders of purine and pyrimidine metabolism. Mol Genet Metab 86:25-33 (2005) doi:10.1016/j.ymgme.2005.07.027
Suchi M et al. Molecular cloning of the human UMP synthase gene and characterization of point mutations in two hereditary orotic aciduria families. Am J Hum Genet 60:525-39 (1997) PMID:9042911
